Organism: Escherichia coli K-12 MG1655
EC: 6.3.3.2
General function: Involved in ATP binding
Specific function: Specific function unknown

Metabolites:
5,10-Methenyltetrahydrofolate; Adenosine triphosphate; ADP; Hydrogen ion; N5-Formyl-H4F; Phosphate; Water

Gene Ontology:
Function: 5-formyltetrahydrofolate cyclo-ligase activity; adenyl nucleotide binding; adenyl ribonucleotide binding; ATP binding; binding; catalytic activity; cyclo-ligase activity; ligase activity; ligase activity, forming carbon-nitrogen bonds; nucleoside binding; purine nucleoside binding
Process: cellular aromatic compound metabolic process; cellular metabolic process; folic acid and derivative biosynthetic process; folic acid and derivative metabolic process; metabolic process

References:
PMID 9278503, PMID 16738553, PMID 2579060

Protein: Uncharacterized protein ygfA (ygfA, b2912, UniProt P0AC28)